MRPL9 (SGD:S000003452)
GO-CAM causal activity model. Organism: Saccharomyces cerevisiae S288C.

Annotated activities:
- MRPL9 acts in mitochondrial translation [PMID 1597181]
- MRPL9 has structural constituent of ribosome [PMID 2060626]
Other statements:
- MRPL9 (located in mitochondrion) [PMID 24769239]
- MRPL9 (part of mitochondrial large ribosomal subunit) [PMID 2060626]